USP1-UAF1 deubiquitinase complex
Organism: Homo sapiens
Complex Portal accession: CPX-9442
Assembly: Heterodimer

Deubiquitinase complex responsible for the removal of ubiquitin chains from proteins. Acts during DNA repair processes to remove monoubiquitin signals from PCNA (CPX-538), and FANCI and FANCD2 of the Fanconi anemia ID complex (CPX-6264), each of which is monoubiquitinated at a specific lysine residue during repair of DNA damage. Both complexes form DNA clamps.

Properties: The USP domain of USP1 consists of three subdomains named as fingers, palm, and thumb. Ubiquitin sits in the hand, making contacts with all three subdomains, while the fingers interact with the beta-propeller domain of WDR48.

Gene Ontology: peptidase complex (GO:1905368); cysteine-type deubiquitinase activity (GO:0004843); ubiquitin binding (GO:0043130)

Components:
1. USP1 (Ubiquitin carboxyl-terminal hydrolase 1, UniProt O94782), 1 copy
2. WDR48 (WD repeat-containing protein 48, UniProt Q8TAF3), 1 copy

EC: 3.4.19.12
PDB structures: 7AY0
Evidence: physical interaction evidence used in manual assertion (ECO:0000353); intact:EBI-16178058
References: PMID 18082604, PMID 33795880